Pathway figure: Interaction between Pseudomonas aeruginosa and Aspergillus fumigatus in cystic fibrosis
Paper: Interaction between Pseudomonas aeruginosa and Aspergillus fumigatus in cystic fibrosis. Jingming Zhao, et al. PeerJ. 2018;6:e5931. PMC6231424, F2
Possible Homo sapiens genes, matched automatically to the figure's text: PF4, FLVCR1

Caption: Pyoverdine and Pf4 phage bind to Fe3+ and promote uptake by P. aeruginosa. Pyoverdine and Pf4 phage deprive A. fumigatus of Fe3+ and inhibit its growth (pathway ①). Phenazine reduces Fe3+ to Fe2+ and promotes P. aeruginosa uptake of Fe2+. Phenazine is converted by A. fumigatus into metabolic products with potentially modified redox potentials. These products may inhibit the reduction of Fe3+ in P. aeruginosa (pathway ②). Sub-MIC PYO, PCN, and PCA reduce Fe3+ to Fe2+ and promote the FetCp/FtrA complex of A. fumigatus to take up Fe2+ (pathway ③). Sub-MIC 1-HP reduces Fe3+ to Fe2+, and two 1-HP molecules bind the newly formed Fe2+. This chelating activity induces iron starvation and activates triacetylfusarinine C (TAFC). TAFC promotes A. fumigatus uptake of Fe3+ and stimulates its growth (pathway ④).
